ArgR regulon
Lactobacillus rhamnosus GG, RegPrecise 3

Biological process: Arginine degradation; Arginine biosynthesis
Effector: Arginine
Regulator family: ArgR
Regulator locus tag: LGG_01785, LGG_01678
Regulog: ArgR - Lactobacillaceae
Regulator type: Transcription factor
Regulation mode: repressor, activator
Size: 5 genes in 2 operons
Method: comparative genomics reconstruction; positions are relative to the first gene's start codon

Regulated operons:
- artP2-argG-argH. Site: AATGAGTATATATTCAAT at -46 (score 4.4). Genes: artP2 (LGG_02816): Arginine ABC transporter, substrate-binding and permease protein; argG (LGG_02817): Argininosuccinate synthase (EC 6.3.4.5); argH (LGG_02818): Argininosuccinate lyase (EC 4.3.2.1).
- artPQ-artM. Site: ATTGCATAAAAATTGAAT at -56 (score 4.3). Genes: artPQ (LGG_01356): Arginine ABC transporter, substrate-binding and permease protein; artM (LGG_01357): Arginine ABC transporter, ATP-binding protein.
